UDP-alpha-D-galacturonate biosynthesis II (from D-galacturonate) (MetaCyc pathway; reactions matched in BKMS-react)

- galacturonokinase (EC 2.7.1.44) [Arabidopsis thaliana GALAK]; galactokinase (EC 2.7.1.6) [Homo sapiens GALK1; Mus musculus Galk1; Saccharomyces cerevisiae S288C GAL1; Escherichia coli K-12 galK; Arabidopsis thaliana GAL1; Bacillus subtilis subsp. subtilis str. 168 galK]: ATP + D-galacturonate = ADP + 1-phospho-alpha-D-galacturonate
   note: natural substrates
   ids: KEGG R01980; MetaCyc GALACTURONOKINASE-RXN; BRENDA BR47470
-  (EC 2.7.7); UTP-monosaccharide-1-phosphate uridylyltransferase (EC 2.7.7.64) [Arabidopsis thaliana USP]; no enzyme assigned: UTP + D-galacturonic acid 1-phosphate = diphosphate + UDP-galacturonic acid
   note: enzyme not yet characterized; natural substrates
   ids: KEGG R02634; MetaCyc RXN-3; BRENDA BS385895
- no enzyme assigned: D-galactopyranuronate = aldehydo-D-galacturonate
   note: natural substrates
   ids: MetaCyc RXN-14753
Gene names in square brackets are Swiss-Prot proteins with that EC number.